SCH 23390
Macaca mulatta, Comparative Toxicogenomics Database, MeSH C534628

SCH 23390 binds to protein:
- DRD1 (PMID 18769473)

Interactions in context:
- Cocaine affects the reaction [SCH 23390 binds to DRD1 protein] (PMID 18769473, 9414012)
